# NPW-B signalling
Organism: Mus musculus
Source: CellChatDB v2

Ligand -> receptor pairs (+ joins subunits):
1. Npb -> Npbwr1 (secreted signaling; KEGG: mmu04080)
2. Npw -> Npbwr1 (secreted signaling; KEGG: mmu04080)

Ligand-side genes: Npb (Neuropeptide B); Npw
Receptor genes: Npbwr1 (Neuropeptides B/W receptor type 1)